Reaction: Pyruvate + Benzaldehyde <-> CO2 + R-Phenylacetylcarbinol (SABIO-RK)

Escherichia coli: acetolactate synthase (EC 2.2.1.6), ilvG (P0DP90), ilvM (P0ADG1), ilvM (P0ADG1). Source: Role of a conserved arginine in the mechanism of acetohydroxyacid synthase: catalysis of condensation with a specific ketoacid substrate (PMID 15044456).
  Pyruvate + Benzaldehyde => CO2 + R-Phenylacetylcarbinol; recombinant; pH 7, 30 °C; Ki(Benzaldehyde) 0.025 M, specific enz. activity 5.5e-05 mol s^-1 g^-1, concentration(Pyruvate) 0.03 M, concentration(Benzaldehyde) 0.03 M
  Benzaldehyde + Pyruvate => CO2 + R-Phenylacetylcarbinol
  Pyruvate + Benzaldehyde => CO2 + R-Phenylacetylcarbinol
  Benzaldehyde + Pyruvate => R-Phenylacetylcarbinol + CO2
Escherichia coli: acetolactate synthase (EC 2.2.1.6), ilvG (P0DP90), ilvM (P0ADG1), ilvG (P0DP90). Source: Role of a conserved arginine in the mechanism of acetohydroxyacid synthase: catalysis of condensation with a specific ketoacid substrate (PMID 15044456).
  Benzaldehyde + Pyruvate => CO2 + R-Phenylacetylcarbinol
  Pyruvate + Benzaldehyde => R-Phenylacetylcarbinol + CO2
  Pyruvate + Benzaldehyde => CO2 + R-Phenylacetylcarbinol
  Benzaldehyde + Pyruvate => R-Phenylacetylcarbinol + CO2